Candidate Homo sapiens genes, from OCR of the figure and alias matching: ATP8A2, DECR1, BRCA2, FANCD2, PSEN1

Caption: Biosynthetic pathway from anthranilic acid to aurachin A (4) in S. aurantiaca Sg a15. Black-boxed enzymes are constituents of a type II PKS
Paper: Aurachins, Bacterial Antibiotics Interfering with Electron Transport Processes. Sebastian Kruth, et al. Antibiotics (Basel). 2023 Jun;12(6). PMC10295502, F2
Pathway figure: Biosynthetic pathway from anthranilic acid to aurachin A (4) in S
